MDM34 (SGD:S000003187)
GO-CAM causal activity model. Organism: Saccharomyces cerevisiae S288C.

Annotated activities:
- MDM34 has mitochondrion-endoplasmic reticulum membrane tether activity [direct assay: PMID 19556461]
- MDM34 acts in mitochondrion organization [mutant phenotype: PMID 11907266]
- MDM34 acts in phospholipid transport [genetic interaction: PMID 19556461]
Other statements:
- MDM34 (located in cytoplasm) [high throughput direct assay: PMID 14562095]
- MDM34 (located in mitochondrial outer membrane) [direct assay: PMID 14981098]
- MDM34 (located in mitochondrial outer membrane) [high throughput direct assay: PMID 16407407]
- MDM34 (located in mitochondrion) [high throughput direct assay: PMID 16823961]
- MDM34 (part of ERMES complex) [physical interaction: PMID 21945531]